Ortholog: kinesin family member 3C
KEGG ortholog K20197
Symbol: KIF3C

Pathways:
  Motor proteins (map04814)

Functional classification:
  KEGG Orthology (KO) > Brite Hierarchies > Protein families: signaling and cellular processes > Cytoskeleton proteins
  Cytoskeleton proteins > Eukaryotic cytoskeleton proteins > Microtubules > Tubulin-binding proteins > Kinesins

Genes in model organisms:
  Homo sapiens (human): KIF3C
  Mus musculus (house mouse): Kif3c
  Rattus norvegicus (rat): Kif3c
  Danio rerio (zebrafish): kif3ca, kif3cb

Cross-references:
  GO: 0003777

References:
  Gumy LF et al. The kinesin-2 family member KIF3C regulates microtubule dynamics and is required for axon growth and regeneration. J Neurosci 33:11329-45 (2013) PMID:23843507
